avenanthramide biosynthesis

Organism: Arabidopsis thaliana
Source: AraCyc PMN 17

Identifier: PWY-8157
Pathway class: Phenylpropanoid Derivative Biosynthesis
References: PMID 7964796, 31394723

Summary:
General Background The avenanthramides are a group of N-cinnamoylanthranilic acids comprising anthranilate and trans-cinnamate linked by an amide bond. The avenanthramides were first identified as phytoalexins in oat leaves infected by the pathogenic fungus Puccinia coronata, but were later found at significant levels in oat grains [PMID 21598950]. They were also detected in white cabbage butterfly (Pieris brassicae) eggs [PMID 7964796] and in fungus-infected carnation (Dianthus caryophyllus). More than 25 different types of avenanthramides have been detected in oat grains, differing by the various substituted groups on the two main components. The three most abundant ones comprise 5-hydroxyanthranilate conjugated with 4-coumarate (avenanthramide A), ferulate (avenanthramide B), or trans-caffeate (avenanthramide C). Avenanthramides were shown to have anti-inflammatory, antioxidant, anti-itch, anti-irritant, and antiatherogenic activities [PMID 17373175, 21417395]. They are currently used commercially for skin, hair, baby, and sun care products. About This Pathway The first key enzyme in the biosynthesis of the avenanthramides to be studied was EC 2.3.1.302 (HHT), an anthranilate acyl-CoA dependent acyltransferase that is homologous to EC 2.3.1.133 [PMID 14714871, 16616872, 26053460]. The acyl donors used by HHT are diverged from the phenylpropanoid pathway and their biosynthesis is predicted to require EC 6.2.1.12 [PMID 4364250, 12242399]. A 2019 study has provided additional information about the pathway [PMID 31394723]. The authors cloned the genes encoding EC 6.2.1.12, EC 2.3.1.302, and EC 2.1.1.104, and used the purified proteins to verify the predicted activities. According to the proposed pathway, 4-coumarate is initially derived from L-phenylalanine by the combined action of EC 4.3.1.24 (PAL) and EC 1.14.14.91 (C4'H). It is activated into its CoA thioester by EC 6.2.1.12 (4CL), and the product is condensed by HHT with 5-hydroxyanthranilate to form avenanthramide A. In a parallel branch, (E)-4-coumaroyl-CoA can be converted to trans-5-O-(4-coumaroyl)shikimate or trans-5-O-(4-coumaroyl)-D-quinate by EC 2.3.1.133 (HCT), followed by hydroxylation by EC 1.14.14.96, a cytochrome P450 enzyme (CYP98). A thioesterase reaction catalyzed by HCT can then release (E)-caffeoyl-CoA, which is condensed by HHT with 5-hydroxyanthranilate to form avenanthramide C. Finally, avenanthramide C can be methylated into avenanthramide B by EC 2.1.1.104 [PMID 31394723].

Reactions in order:
1. L-phenylalanine => trans-cinnamate + ammonium (EC 4.3.1.25, 4.3.1.24; PHENYLALANINE-AMMONIA-LYASE-RXN)
   enzyme: phenylalanine/tyrosine ammonia-lyase, encoded by AT3G10340, AT3G61870
   enzyme: phenylalanine ammonia lyase, encoded by PAL1 (AT2G37040); evidence: PMID 7888622
   enzyme: phenylalanine ammonia-lyase, encoded by PAL2 (AT3G53260), PAL3 (AT5G04230)
2. trans-cinnamate + dioxygen + a reduced [NADPH-hemoprotein reductase] => 4-coumarate + H2O + an oxidized [NADPH-hemoprotein reductase] (EC 1.14.14.91; TRANS-CINNAMATE-4-MONOOXYGENASE-RXN)
   enzyme: cinnamate 4-hydroxylase, encoded by ATC4H (AT2G30490); located in endoplasmic reticulum; evidence: PMID 9085571. Note: The cDNA encoding cinnamate-4-hydroxylase (C4H - CYP73A5) was isolated from Arabidopsis thaliana and recombinantly expressed in insect cells, and its function demonstrated. The enzyme is encoded by a single-copy gene and appears to be coordinatedly expressed with other genes coding for enzymes such as phenylalanin-ammonium-lyase (PAL) and cinnamoyl-ligases (4CL) [PMID 9085571].
3. 4-coumarate + coenzyme A + ATP => (E)-4-coumaroyl-CoA + AMP + pyrophosphate (EC 6.2.1.12; 4-COUMARATE--COA-LIGASE-RXN)
   enzyme: 4-coumarate--CoA ligase, encoded by OPCL1 (AT1G20510), AT3G48990, AT1G20480, AT1G20500, AT5G38120, AT1G20490
   enzyme: 4-coumarate coenzyme A ligase, encoded by 4CL1 (AT1G51680); evidence: PMID 10417722. Note: 4-coumarate coenzyme A ligase is encoded by a gene family of three members, 4CL1, 4CL2 and 4CL3. The 4CL1, 4CL2 and 4CL3 proteins were expressed in E. coli where they were shown to have different substrate specificities. 4CL1 has higher substrate specificity for 4-coumarate and caffeate than ferulate. 4CL2 has higher specificity for caffeate than coumarate, and ferulate is not a substrate of 4CL2. 4CL3 has higher specificity for 4-coumarate than caffeate and ferulate. All three proteins are also able to convert cinnamate, albeit with low efficiency, and none would convert sinapate.
   enzyme: 4-coumarate-CoA ligase, encoded by 4CL1 (AT1G51680), 4CL3 (AT1G65060), 4CL2 (AT3G21240); evidence: PMID 10417722. Note: 4-coumarate coenzyme A ligase is encoded by a gene family of three members, 4CL1, 4CL2 and 4CL3. The 4CL1, 4CL2 and 4CL3 proteins were expressed in E. coli where they were shown to have different substrate specificities. 4CL1 has higher substrate specificity for 4-coumarate and caffeate than ferulate. 4CL2 has higher specificity for caffeate than coumarate, and ferulate is not a substrate of 4CL2. 4CL3 has higher specificity for 4-coumarate than caffeate and ferulate. All three proteins are also able to convert cinnamate, albeit with low efficiency, and none would convert sinapate.
   enzyme: 4-coumarate--CoA ligase-like 1, encoded by ACOS5 (AT1G62940); evidence: PMID 19218397. Note: ACOS5 (AT1G62940) is an acyl-CoA synthase and is preferentially expressed in the flowers. It is proposed to be involved in sporopollenin monomer biosynthesis. ACOS5 mutant produced no pollen in mature anthers. Pollen wall formation was severely compromised with an apparently lack of sporopollenin. In vitro enzyme assay of the recombinant protein indicated broad substrate specificity for medium- to long-chain fatty acids, with a preference for substituted fatty acids carrying a hydroxyl group at position C8 to C16 [PMID 19218397].
4. shikimate + (E)-4-coumaroyl-CoA => trans-5-O-(4-coumaroyl)shikimate + coenzyme A (EC 2.3.1.133; 2.3.1.133-RXN)
   enzyme: shikimate O-hydroxycinnamoyltransferase, encoded by AT1G65450, AT5G57840
   enzyme: hydroxycinnamoyl-CoA: shikimate/quinate hydroxycinnamoyltransferase, encoded by AT5G48930
5. trans-5-O-(4-coumaroyl)shikimate + a reduced [NADPH-hemoprotein reductase] + dioxygen => 5-O-caffeoylshikimate + an oxidized [NADPH-hemoprotein reductase] + H2O (EC 1.14.14.96; RXN-2581)
   enzyme: CYP98A8, encoded by AT1G74540; evidence: PMID 19762055. Note: Metabolite profiles were compared between a T-DNA insertion knock-out line of CYP98A8 and the wild type plants [PMID 19762055]. In the mutant, the production of trihydroxyferuloyl spermidine and dihydroxyferuloylsinapoyl spermidine was replaced by triferuloyl spermidine, which suggested CYP98A8 functions in the hydroxylation of triferuloyl spermidine. Similarly, increased accumulation of tricoumaroyl spermidine was found in the mutant, indicating that CYP98A8 is also involved in the hydroxylation step of tricoumaroyl spermidine.
   enzyme: tricoumaroylspermidine meta-hydroxylase, encoded by CYP98A9 (AT1G74550); evidence: PMID 19779199. Note: CYP98A9 is a member of the cytochrome p450 family of enzymes. Several lines of evidence including analysis of mutant plants with reduced and elevated levels of CYP98A9 and characterization of the recombinant CYP98A9 enzyme suggest that this enzyme catalyzes the meta attachment of hydroxyl residues to any of the phenolic rings of tricoumaroyl spermidine [PMID 19779199]. Interestingly, although the reaction catalyzed by this enzyme is depicted as a single step, there is evidence that CYP98A9 releases a mono- and a di-hydroxylated intermediate that can be subject to methylation [PMID 19779199]. CYP98A9 participates in the formation of N1,N5-di(hydroxyferuloyol)- N10-sinapoylspermidine, an important constituent of pollen. This gene appears to be expressed in young flower buds and inflorescence tips with notably high levels of expression in the tapetum and pollen. It is also expressed in root tips [PMID 19779199].
   enzyme: 5-O-(4-coumaroyl)-D-quinate 3'-monooxygenase, encoded by AT5G09970
   enzyme: p-coumaroyl shikimate/quinate 3'-hydroxylase, encoded by REF8 (AT2G40890); located in endoplasmic reticulum; evidence: PMID 11967091, 11967092, 11429408. Note: The enzyme activity towards substrate 4-coumarate is low[PMID 11967091]. However, it very actively converts the shikimate and quinate esters of 4-coumarate[PMID 11429408].
6. 5-O-caffeoylshikimate + coenzyme A => (E)-caffeoyl-CoA + shikimate (EC 2.3.1.133; RXN-2621)
   enzyme: hydroxycinnamoyl-CoA: shikimate/quinate hydroxycinnamoyltransferase, encoded by AT5G48930
7. (E)-caffeoyl-CoA + 5-hydroxyanthranilate => avenanthramide C + coenzyme A (EC 2.3.1.302; RXN-21513)
   no enzyme is linked to this step in the database
8. S-adenosyl-L-methionine + avenanthramide C => avenanthramide B + S-adenosyl-L-homocysteine + H+ (EC 2.1.1.104; RXN-21514)
   no enzyme is linked to this step in the database
9. (E)-4-coumaroyl-CoA + 5-hydroxyanthranilate => avenanthramide A + coenzyme A (EC 2.3.1.302; RXN-21512)
   no enzyme is linked to this step in the database
   follows step 3

Genes (23): PAL4, PAL1, PAL2, PAL3, AT3G61870, C4H, OPCL1, AAE3, AT1G20480, AT1G20500, 4CL1, 4CL8, ACOS5, AT1G20490, 4CL3, 4CL2, GLC, AT5G57840, HCT, CYP98A8, CYP98A9, CYP78A7, CYP98A3
